Causal activity model. Organism: Danio rerio.

1. activity of nsd1a [PMID 35356281]
   is causally upstream of or within heterochromatin formation [PMID 35356281]

2. activity of nsd1b [PMID 35356281]
   is causally upstream of or within heterochromatin formation [PMID 35356281]

Gene products: nsd1a, nsd1b

Model: Heterochromatin formation enabled by nsd1a and nsd1b Drer